Reaction: beta-D-fructofuranose 2,6-bisphosphate(4-) (CHEBI:58579) + water (CHEBI:15377) => beta-D-fructofuranose 6-phosphate(2-) (CHEBI:57634) + hydrogenphosphate (CHEBI:43474)

Catalytic residues:
- Asn263 (Asn262 in PDB 2bif chain A, CATH 3.40.50.1240): electrostatic stabiliser
- His257 (Ala256 in PDB 2bif chain A, CATH 3.40.50.1240): covalently attached, nucleofuge, nucleophile
- Arg306 (Arg305 in PDB 2bif chain A, CATH 3.40.50.1240): electrostatic stabiliser
- Glu326 (Glu325 in PDB 2bif chain A, CATH 3.40.50.1240): activator, proton acceptor, proton donor
- His391 (His390 in PDB 2bif chain A, CATH 3.40.50.1240): electrostatic stabiliser
- Arg256 (Arg255 in PDB 2bif chain A, CATH 3.40.50.1240): electrostatic stabiliser

Mechanism proposal 1 (rating 3 of 3): The catalytic reaction proceeds in two steps: (1) Formation of the phosphoryl-histidine intermediate and release of fructose 6-phosphate; and (2) hydrolysis of the phosphoenzyme intermediate. The proposed mechanism has His236 acting as a nucleophile to attack the phosphate, leading to a pentacovalent transition state, where the excess negative charge is stabilised by Arg255, Asn262, Arg305 and His390. A protonated Glu325 donates a proton to the leaving Fru-6-P. Ionised Glu325 activates a water nucleophile to attack the phosphohistidine intermediate and restore the enzyme.
Step 1. Nucleophilic attack of 2-phosphate by His256 resulting in a tetrahedral intermediate which is stabilised by Arg205, Arg255, His390 and Asn262.
Step 2. Fructose-6-phosphate is protonated by Glu325 and then exits the active site.
Step 3. Glu325 abstracts a proton off the water molecule, causing it to act as a nucleophile and attack phospho-His256. The tetrahedral intermediate formed is also stabilised by Arg305, Arg255, His390 and Asn262.
Step 4. The intermediate collapses, resulting in the cleavage of the phospho-His256 bond. The phosphate group is held in the active site until displaced by an incoming substrate.
Chemical components: bimolecular nucleophilic addition, enzyme-substrate complex formation, intermediate terminated, overall product formed, native state of enzyme regenerated, enzyme-substrate complex cleavage, rate-determining step, intermediate collapse, heterolysis, intermediate formation, proton transfer, aromatic unimolecular elimination by the conjugate base
References: (PMID:1326547); (PMID:11123954); (PMID:9890980)

The enzyme is fructose-2,6-bisphosphate 2-phosphatase (EC 3.1.3.46), M-CSA entry 810. Reference protein: Pfkfb4 (P25114) of Rattus norvegicus (Rat).
Fructose-6-phosphate-2-kinase/fructose-2,6-biphosphatase is a bifunctional enzyme. It is responsible to regulate the concentration of fructose-2,6-phosphate (Fru-2,6-P2), a potent physiological activator of phosphofructose kinase and an inhibitor of fructose-1,6-biphosphatase. Therefore, Fru-6-P,2-kinase/Fru-2,6-Pase is important in glucose homeostasis. The fructose-2,6-biphosphatase domain has been shown to be structurally and functionally homologous to phosphoglycerate mutase. It catalyses its reaction via a phosphoenzyme intermediate which utilises an active site histidine as a nucleophilic phosphoacceptor.
